Reactions with no subsystem in an unnamed organism (part 1 of 4)
Subsystem of iRhto1108C (BioModels MODEL2408140001), a genome-scale metabolic model of an unnamed organism. It holds 582 reactions and 267 genes.

- 3',5'-cyclic dAMP + H2O → dAMP + H+ in the cytoplasm. 3',5'-cyclic-nucleotide phosphodiesterase (EC 3.1.4.17), encoded by PDE1 [rt5322] or PDE2 [rt3419].
- 3',5'-cyclic IMP + H2O → H+ + IMP in the cytoplasm. 3',5'-cyclic-nucleotide phosphodiesterase (EC 3.1.4.17), encoded by PDE2 [rt3419].
- 3',5'-cyclic CMP + H2O → CMP + H+ in the cytoplasm. 3',5'-cyclic-nucleotide phosphodiesterase (EC 3.1.4.17), encoded by PDE2 [rt3419].
- (2R,3S)-3-isopropylmalate + S-adenosyl-L-methionine → 3-hydroxy-2-isopropyl-4-methoxy-4-oxobutanoate + S-adenosyl-L-homocysteine in the cytoplasm. 3-isopropylmalate 3-methyltransferase (EC 2.1.1.145), encoded by TMT1 [rt6691].
- 3-methyl-2-oxobutanoate + H+ → carbon dioxide + isobutyraldehyde in the cytoplasm. 3-methyl-2-oxobutanoate decarboxylase (EC 4.1.1.72), encoded by PDC1 [rt7423].
- H+ + isobutyraldehyde + NADH → isobutanol + NAD in the cytoplasm. aldehyde dehydrogenase (isobutyl alcohol, NAD) (EC 1.1.1.1, 1.1.1.284), encoded by ADH5 [rt7110] or SFA1 [rt5740] or ADH1 [rt8149].
- H+ + isobutyraldehyde + NADPH → isobutanol + NADP(+) in the cytoplasm. aldehyde dehydrogenase (isobutyl alcohol, NADP) (EC 1.1.1.2), encoded by ADH7 [rt5194] or ADH6 [rt5579] or rt1661 or rt4416 or rt5186.
- NADP(+) + zymosterol intermediate 1c → carbon dioxide + NADPH + zymosterol intermediate 2 in the cytoplasm. C-3 sterol dehydrogenase (EC 1.1.1.170), encoded by ERG26 [rt0467] or (ERG26 [rt0467] and ERG26_2_rt [rt5356]).
- H+ + NADPH + zymosterol intermediate 2 → NADP(+) + zymosterol in the cytoplasm. C-3 sterol keto reductase (zymosterol) (EC 1.1.1.270), encoded by unknown gene.
- D-glucose 6-phosphate + NADP(+) → 6-O-phosphono-D-glucono-1,5-lactone + H+ + NADPH in the cytoplasm. glucose 6-phosphate dehydrogenase (EC 1.1.1.49), encoded by ZWF1 [rt1632]. KEGG R00835.
- L-allothreonine + NADP(+) ⇌ L-2-amino-3-oxobutanoate + H+ + NADPH in the cytoplasm. L-allo-threonine dehydrogenase (EC 1.1.1.381), encoded by YMR226C [rt1844]. KEGG R10851.
- L-2-amino-3-oxobutanoate + H+ → aminoacetone + carbon dioxide in the cytoplasm. L-2-amino-3-oxobutanoate decarboxylation (spontaneous) (EC 1.1.1.381), no gene assigned. KEGG R03758.
- NADP(+) + L-serine → L-alpha-formylglycine + H+ + NADPH in the cytoplasm. L-serine dehydrogenase (EC 1.1.1.276), encoded by YMR226C [rt1844]. KEGG R06126.
- 3-oxohexadecanoyl-ACP + H+ + NADPH ⇌ R-3-hydroxypalmitoyl-acyl-carrierprotein- + NADP(+) in the cytoplasm. 3-oxoacyl-ACP reductase (n-C16:0) (EC 1.1.1.100, 2.3.1.-, 2.3.1.85), encoded by FAS2,FAS1 [rt0409] or OAR1_rt [rt2183] or OAR2_rt [rt1363] or OAR3_rt [rt2190].
- acetoacetyl-ACP + H+ + NADPH ⇌ 3-hydroxybutanoyl-ACP + NADP(+) in the cytoplasm. 3-oxoacyl-ACP reductase (n-C4:0) (EC 1.1.1.100), encoded by FAS2,FAS1 [rt0409] or OAR1_rt [rt2183] or OAR2_rt [rt1363] or OAR3_rt [rt2190].
- 3-hydroxybutanoyl-ACP ⇌ trans-but-2-enoyl-ACP + H2O in the cytoplasm. 3-hydroxyacyl-thioester dehydratase (trans-but-2-enoyl-ACP) (EC 4.2.1.58), encoded by FAS1 [rt0302].
- trans-but-2-enoyl-ACP + H+ + NADPH → butanoyl-ACP + NADP(+) in the cytoplasm. enoyl-ACP reductase (butanoyl-ACP) (EC 2.3.1.86), encoded by FAS1 [rt0302].
- 3-Oxooctadecanoyl-[acyl-carrier protein] + H+ + NADPH ⇌ (R)-3-Hydroxyoctadecanoyl-[acyl-carrier protein] + NADP(+) in the cytoplasm. 3-oxoacyl-ACP reductase (n-C18:0) (EC 1.1.1.100), encoded by FAS2,FAS1 [rt0409] or OAR1_rt [rt2183] or OAR2_rt [rt1363] or OAR3_rt [rt2190].
- H2O + indol-3-ylacetaldehyde + NADP(+) → 2 H+ + indole-3-acetate + NADPH in the cytoplasm. aldehyde dehydrogenase (indole-3-acetaldehyde, NADP) (EC 1.2.1.5), encoded by rt7041.
- 2 N-formyl-L-tyrosine + H+ + NADP(+) → N,N'-diformyldityrosine + NADPH in the cytoplasm. N-formyltyrosine oxidase (EC 1.6.2.4), encoded by DIT2 [rt0820].
- (S)-3-methyl-2-oxopentanoate + H+ → 2-methylbutanal + carbon dioxide in the cytoplasm. 3-methyl-2-oxopentanoate decarboxylase (EC 4.1.1.72), encoded by PDC1 [rt7423]. KEGG R03894.
- 2-methylbutanal + H+ + NADH → 2-methylbutanol + NAD in the cytoplasm. aldehyde dehydrogenase (2-methylbutanol, NAD) (EC 1.1.1.1, 1.1.1.284), encoded by ADH5 [rt7110] or SFA1 [rt5740] or ADH1 [rt8149].
- 2-methylbutanal + H+ + NADPH → 2-methylbutanol + NADP(+) in the cytoplasm. aldehyde dehydrogenase (2-methylbutanol, NADP) (EC 1.1.1.2), encoded by ADH7 [rt5194] or YPR1 [rt3514] or ADH6 [rt5579] or rt1661 or rt4416 or rt5186.
- 4-diphospho-1D-myo-inositol pentakisphosphate + H2O ⇌ 14 H+ + myo-inositol hexakisphosphate + phosphate in the cytoplasm. 4PP-IP5 depyrophosphorylation to IP6 (EC 3.6.1.52), encoded by VIP1 [rt1973]. KEGG R05779.
- ATP + myo-inositol hexakisphosphate → 5-diphospho-1D-myo-inositol pentakisphosphate + ADP in the cytoplasm. 5-diphosphoinositol-1,2,3,4,6-pentakisphosphate synthase (EC 2.7.4.21), encoded by KCS1 [rt1395]. KEGG R09087.
- 5-diphospho-1D-myo-inositol pentakisphosphate + ATP + 14 H+ → 4,5-bis(diphospho)-1D-myo-inositol tetrakisphosphate + ADP in the cytoplasm. 5PP-IP5 pyrophosphorylation to 4,5-PP2-IP4 (EC 2.7.4.21, 2.7.4.24), encoded by VIP1 [rt1973].
- 5-diphospho-1D-myo-inositol pentakisphosphate + ATP + 14 H+ → 5,6-bis(diphospho)-1D-myo-inositol tetrakisphosphate + ADP in the cytoplasm. 5PP-IP5 pyrophosphorylation to 5,6-PP2-IP4 (EC 2.7.4.21, 2.7.4.24), encoded by VIP1 [rt1973].
- 6-diphospho-1D-myo-inositol pentakisphosphate + H2O ⇌ 14 H+ + myo-inositol hexakisphosphate + phosphate in the cytoplasm. 6PP-IP5 depyrophosphorylation to IP6 (EC 3.6.1.52), encoded by VIP1 [rt1973] or KCS1 [rt1395]. KEGG R05779.
- 4-diphospho-1D-myo-inositol pentakisphosphate + ATP + H+ → 4,5-bis(diphospho)-1D-myo-inositol tetrakisphosphate + ADP in the cytoplasm. 4PP-IP5 pyrophosphorylation to 4,5-PP2-IP4 (EC 2.7.4.21), encoded by KCS1 [rt1395].
- 6-diphospho-1D-myo-inositol pentakisphosphate + ATP + H+ → 5,6-bis(diphospho)-1D-myo-inositol tetrakisphosphate + ADP in the cytoplasm. 6PP-IP5 pyrophosphorylation to 5,6-PP2-IP4 (EC 2.7.4.21), encoded by KCS1 [rt1395].
- 2-acetyllactic acid + H+ + NADPH → (R)-2,3-dihydroxy-3-methylbutanoate + NADP(+) in the mitochondrion. acetohydroxy acid isomeroreductase (EC 1.1.1.86), encoded by ILV5 [rt0808].
- H2O + indol-3-ylacetaldehyde + NADP(+) → 2 H+ + indole-3-acetate + NADPH in the mitochondrion. aldehyde dehydrogenase (indole-3-acetaldehyde, NADP) (EC 1.2.1.3), encoded by ALD5 [rt3674] or ALD4 [rt2756].
- 2-methylcitrate ⇌ (2S,3R)-3-hydroxybutane-1,2,3-tricarboxylic acid in the mitochondrion. aconitase (EC 4.2.1.3), encoded by PDH1 [rt4274].
- AMP + GTP ⇌ ADP + GDP in the mitochondrion. adenylate kinase (GTP) (EC 2.7.4.3), encoded by ADK2 [rt6761] or ADK1 [rt7128].
- 2-methylbutanal + H+ + NADH → 2-methylbutanol + NAD in the mitochondrion. aldehyde dehydrogenase (2-methylbutanol, NAD) (EC 1.1.1.1, 1.1.1.284), encoded by ADH4 [rt0733] or rt3939.
- H+ + NADPH + phenylacetaldehyde → 2-phenylethanol + NADP(+) in the cytoplasm. aldehyde dehydrogenase (2-phenylethanol, NADP) (EC 1.1.1.2), encoded by ADH7 [rt5194] or ADH6 [rt5579] or rt1661 or rt4416 or rt5186.
- 3-methylbutanal + H+ + NADH → isoamylol + NAD in the cytoplasm. aldehyde dehydrogenase (isoamyl alcohol, NAD) (EC 1.1.1.1, 1.1.1.284), encoded by ADH5 [rt7110] or SFA1 [rt5740] or ADH1 [rt8149]. KEGG R05685.
- 3-methylbutanal + H+ + NADH → isoamylol + NAD in the mitochondrion. aldehyde dehydrogenase (isoamyl alcohol, NAD) (EC 1.1.1.1, 1.1.1.284), encoded by ADH4 [rt0733] or rt3939. KEGG R05685.
- 3-methylbutanal + H+ + NADPH → isoamylol + NADP(+) in the cytoplasm. aldehyde dehydrogenase (isoamyl alcohol, NADP) (EC 1.1.1.2), encoded by ADH7 [rt5194] or ADH6 [rt5579] or rt1661 or rt4416 or rt5186. KEGG R05686.
- H+ + isobutyraldehyde + NADH → isobutanol + NAD in the mitochondrion. aldehyde dehydrogenase (isobutyl alcohol, NAD) (EC 1.1.1.1, 1.1.1.284), encoded by ADH4 [rt0733] or rt3939.
- allantoate + H2O ⇌ ureidoglycolic acid + Urea CH4N2O in the cytoplasm. allantoate amidinohydrolase (EC 3.5.3.4), encoded by DAL2 [rt6356].
- GDP-alpha-D-mannose + beta-D-mannosyldiacetylchitobiosyldiphosphodolichol → GDP + H+ + alpha-D-mannosyl-beta-D-mannosyldiacetylchitobiosyldiphosphodolichol in the Golgi. alpha 1,2-mannosyltransferase (EC 2.4.1.132), encoded by KRE2 [rt7201] or KTR1 [rt2093]. KEGG R05002.
- D-glucose 6-phosphate + UDP-D-glucose → H+ + alpha,alpha-trehalose 6-phosphate + UDP in the cytoplasm. alpha,alpha-trehalose-phosphate synthase (UDP-forming) (EC 2.4.1.15), encoded by TPS1 [rt3021] and TPS2 [rt3666]. KEGG R00836.
- L-arginine + H2O → ornithine + Urea CH4N2O in the cytoplasm. arginase (EC 3.5.3.1), encoded by CAR1 [rt7813].
- carbamoyl phosphate + ornithine → L-citrulline + H+ + phosphate in the cytoplasm. ornithine carbamoyltransferase (EC 2.1.3.3), encoded by ARG3 [rt4934].
- H+ + ornithine → carbon dioxide + putrescine in the cytoplasm. ornithine decarboxylase (EC 4.1.1.17), encoded by SPE1 [rt4267].
- 2-oxoglutarate + ornithine → L-glutamic 5-semialdehyde + L-glutamate in the cytoplasm. ornithine transaminase (EC 2.6.1.13), encoded by CAR2 [rt6698].
- N,N'-diacetylchitobiosyldiphosphodolichol + GDP-alpha-D-mannose → GDP + H+ + beta-D-mannosyldiacetylchitobiosyldiphosphodolichol in the cytoplasm. beta-1,4 mannosyltransferase (EC 2.4.1.142), encoded by ALG1 [rt6298]. KEGG R04502.
- 2 S-adenosyl-L-methionine + L-cysteine + dethiobiotin + 2 reduced ferredoxin ⇌ L-alanine + biotin + 2 5'-Deoxyadenosine + 2 oxidized ferredoxin + 2 L-methionine in the cytoplasm. biotin synthase (EC 2.8.1.6), encoded by BIO2 [rt7540].
- L-alanine + glutathione → L-gamma-glutamyl-L-alanine + L-cysteinylglycine in the cytoplasm. g-glutamyltransferase (EC 2.3.2.2), encoded by ECM38 [rt1470].
- 4beta-methylzymosterol-4alpha-carboxylic acid + NAD → 3-dehydro-4-methylzymosterol + carbon dioxide + NADH in the cytoplasm. C-3 sterol dehydrogenase (4-methylzymosterol) (EC 1.1.1.170), encoded by ERG26 [rt0467] or (ERG26 [rt0467] and ERG26_2_rt [rt5356]).
- 4alpha-methylzymosterol + H+ + NADPH + oxygen → H2O + NADP(+) + zymosterol intermediate 1a in the cytoplasm. C-4 methyl sterol oxidase (EC 1.14.13.72), encoded by ERG25 [rt8272].
- H+ + NADPH + oxygen + zymosterol intermediate 1a → 2 H2O + NADP(+) + zymosterol intermediate 1b in the cytoplasm. C-4 methyl sterol oxidase (EC 1.14.13.72), encoded by ERG25 [rt8272].
- NADPH + oxygen + zymosterol intermediate 1b → H2O + NADP(+) + zymosterol intermediate 1c in the cytoplasm. C-4 methyl sterol oxidase (EC 1.14.13.72), encoded by ERG25 [rt8272].
- episterol + H+ + NADPH + oxygen → ergosta-5,7,24(28)-trien-3beta-ol + 2 H2O + NADP(+) in the cytoplasm. C-5 sterol desaturase (EC 1.14.19.20), encoded by ERG3 [rt0413].
- ergosta-5,7,24(28)-trien-3beta-ol + H+ + NADPH + oxygen → ergosta-5,7,22,24(28)-tetraen-3beta-ol + 2 H2O + NADP(+) in the cytoplasm. C-22 sterol desaturase (NADP) (EC 1.6.2.4), encoded by ERG5 [rt3348].
- ceramide-1 (C26) + H+ + NADPH + oxygen → ceramide-2 (C26) + H2O + NADP(+) in the endoplasmic reticulum. ceramide-1 hydroxylase (26C) (EC 1.-.-.-), encoded by SUR2 [rt6946].
- ceramide-2 (C26) + H+ + NADPH + oxygen → ceramide-3 (C26) + H2O + NADP(+) in the endoplasmic reticulum. ceramide-3 synthase (26C) (EC 1.-.-.-), encoded by SCS7 [rt1296].
- ceramide-3 (C26) + H+ + NADPH + oxygen → ceramide-4 (C26) + H2O + NADP(+) in the endoplasmic reticulum. ceramide-4 synthase (26C) (EC 1.-.-.-), encoded by SCS7 [rt1296].
- 0.25 ceramide-1 (C24) + 0.25 ceramide-1 (C26) + 0.25 ceramide-2 (C24) + 0.25 ceramide-2 (C26) ⇌ Ceramide in the endoplasmic reticulum. Composition of ceramide, no gene assigned.
- ceramide-1 (C26) + H+ + NADPH + oxygen → ceramide-2' (C26) + H2O + NADP(+) in the endoplasmic reticulum. ceramide-1 hydroxylase (26C) (EC 1.-.-.-), encoded by SCS7 [rt1296].
- geranylgeranyl diphosphate + isopentenyl diphosphate → pentaprenyl diphosphate + diphosphate in the lipid particle. geranylgeranyltranstransferase (EC 2.5.1.81), encoded by RER2 [rt4281]. KEGG R07475.
- isopentenyl diphosphate + pentaprenyl diphosphate → diphosphate + hexaprenyl diphosphate in the lipid particle. trans-pentaprenyltranstransferase (EC 2.5.1.-), encoded by RER2 [rt4281]. KEGG R05613.
- isopentenyl diphosphate + hexaprenyl diphosphate → diphosphate + heptaprenyl diphosphate in the lipid particle. cis-prenyltransferase step 04 (EC 2.5.1.-), encoded by RER2 [rt4281]. KEGG R05612.
- isopentenyl diphosphate + heptaprenyl diphosphate → diphosphate + octaprenyl diphosphate in the lipid particle. cis-prenyltransferase step 05 (EC 2.5.1.-), encoded by RER2 [rt4281]. KEGG R05611.
- isopentenyl diphosphate + octaprenyl diphosphate → diphosphate + nonaprenyl diphosphate in the lipid particle. cis-prenyltransferase step 06 (EC 2.5.1.84), encoded by RER2 [rt4281]. KEGG R07267.
- isopentenyl diphosphate + nonaprenyl diphosphate → diphosphate + decaprenyl diphosphate in the lipid particle. cis-prenyltransferase step 07 (EC 2.5.1.-), encoded by RER2 [rt4281]. KEGG R08747.
- isopentenyl diphosphate + decaprenyl diphosphate → diphosphate + undecaprenyl diphosphate in the lipid particle. cis-prenyltransferase step 08 (EC 2.5.1.87), encoded by RER2 [rt4281].
- isopentenyl diphosphate + undecaprenyl diphosphate → diphosphate + dodecaprenyl diphosphate in the lipid particle. cis-prenyltransferase step 09 (EC 2.5.1.87), encoded by RER2 [rt4281].
- isopentenyl diphosphate + dodecaprenyl diphosphate → diphosphate + tridecaprenyl diphosphate in the lipid particle. cis-prenyltransferase step 10 (EC 2.5.1.87), encoded by RER2 [rt4281].
- isopentenyl diphosphate + tridecaprenyl diphosphate → diphosphate + tetradecaprenyl diphosphate in the lipid particle. cis-prenyltransferase step 11 (EC 2.5.1.87), encoded by RER2 [rt4281].
- isopentenyl diphosphate + tetradecaprenyl diphosphate → diphosphate + pentadecaprenyl diphosphate in the lipid particle. cis-prenyltransferase step 12 (EC 2.5.1.87), encoded by RER2 [rt4281].
- isopentenyl diphosphate + pentadecaprenyl diphosphate → diphosphate + hexadecaprenyl diphosphate in the lipid particle. cis-prenyltransferase step 13 (EC 2.5.1.87), encoded by RER2 [rt4281].
- isopentenyl diphosphate + hexadecaprenyl diphosphate ⇌ diphosphate + heptadecaprenyl diphosphate in the lipid particle. cis-prenyltransferase step 14 (EC 2.5.1.87), encoded by RER2 [rt4281].
- isopentenyl diphosphate + heptadecaprenyl diphosphate ⇌ diphosphate + octadecaprenyl diphosphate in the lipid particle. cis-prenyltransferase step 15 (EC 2.5.1.87), encoded by RER2 [rt4281].
- isopentenyl diphosphate + octadecaprenyl diphosphate → diphosphate + nonadecaprenyl diphosphate in the lipid particle. cis-prenyltransferase step 16 (EC 2.5.1.87), encoded by RER2 [rt4281].
- isopentenyl diphosphate + nonadecaprenyl diphosphate → diphosphate + icosaprenyl diphosphate in the lipid particle. cis-prenyltransferase step 17 (EC 2.5.1.87), encoded by RER2 [rt4281].
- isopentenyl diphosphate + icosaprenyl diphosphate → diphosphate + henicosaprenyl diphosphate in the lipid particle. cis-prenyltransferase step 18 (EC 2.5.1.87), encoded by RER2 [rt4281].
- isopentenyl diphosphate + henicosaprenyl diphosphate → diphosphate + docosaprenyl diphosphate in the lipid particle. cis-prenyltransferase step 19 (EC 2.5.1.87), encoded by RER2 [rt4281].
- tetradecaprenyl diphosphate + pentadecaprenyl diphosphate + hexadecaprenyl diphosphate + heptadecaprenyl diphosphate + octadecaprenyl diphosphate + nonadecaprenyl diphosphate + icosaprenyl diphosphate + henicosaprenyl diphosphate + docosaprenyl diphosphate → 9 Dolichyl diphosphate in the lipid particle. Dolichol composition (uniform), no gene assigned.
- ATP + 10 H+ + myo-inositol 1,3,4,5,6-pentakisphosphate + 2 phosphate → 5,6-bis(diphospho)-1D-myo-inositol tetrakisphosphate + ADP + 2 H2O in the cytoplasm. diphosphoinositol-1,3,4,6-tetrakisphosphate synthase (EC 2.7.4.21), encoded by KCS1 [rt1395].
- S-adenosyl-L-methionine + 2-(3-amino-3-carboxypropyl)-L-histidine → S-adenosyl-L-homocysteine + 2-[3-carboxy-3-(methylammonio)propyl]-L-histidine + H+ in the cytoplasm. diphthine synthase (EC 2.1.1.98), encoded by DPH5 [rt8137]. KEGG R04481.
- dolichyl D-mannosyl phosphate → dolichyl phosphate + H+ + Mannan in the endoplasmic reticulum. dolichyl-phosphate-mannose--protein mannosyltransferase (EC 2.4.1.109), encoded by (PMT2 [rt5472] and PMT1 [rt0400]) or PMT4 [rt3753].
- Pectin C6H7O6 → D-galacturonate in the extracellular. endopolygalacturonase (EC 3.2.1.15), encoded by PGU1 [rt2116].
- ethyl acetate + H2O → acetate + ethanol + H+ in the cytoplasm. ethyl acetate-hydrolyzing esterase (EC 3.1.-.-), encoded by IAH1 [rt6872].
- ATP + coenzyme A + palmitate → AMP + palmitoyl-CoA + diphosphate in the peroxisome. fatty-acid--CoA ligase (hexadecanoate), lipid particle (EC 6.2.1.3), encoded by FAA2 [rt4187] or FAA5_rt [rt7761]. KEGG R00390.
- oxygen + palmitoyl-CoA → hydrogen peroxide + hexadec-2-enoyl-CoA in the peroxisome. acyl-CoA oxidase (hexadecanoyl-CoA) (EC 1.3.3.6), encoded by POX1 [rt1332] or POX2_rt [rt4374] or POX3_rt [rt4384].
- H2O + hexadec-2-enoyl-CoA → (S)-3-hydroxypalmitoyl-CoA in the peroxisome. 3-hydroxyacyl-CoA dehydratase (n-C16:0) (EC 4.2.1.119), encoded by FOX2 [rt2994] or ECHx_rt [rt8147]. KEGG R09698.
- (S)-3-hydroxypalmitoyl-CoA + NAD → 3-oxopalmitoyl-CoA + H+ + NADH in the peroxisome. 3-hydroxyacyl-CoA dehydrogenase (3-oxohexadecanoyl-CoA) (EC 1.1.1.n12), encoded by FOX2 [rt2994] or HACDx_rt [rt7916].
- 0.01875 docosanoyl-CoA + 0.355664 linoleoyl-CoA + 0.087612 alpha-linolenoyl-CoA + 0.207129 oleoyl-CoA + 0.1694 palmitoyl-CoA + 0.112806 stearoyl-CoA + 0.048639 tetracosanoyl-CoA ⇌ Acyl-CoA in the peroxisome. Composition of acyl-CoA, no gene assigned.
- FAD + H+ + palmitoyl-CoA → FADH2 + hexadec-2-enoyl-CoA in the peroxisome. acyl-CoA dehydrogenase (n-C16:0), encoded by LCAD_rt [rt0595] or ACAD11_rt [rt2040] or (ACAD11_rt [rt2040] and ACAD11_Nterm_rt [rt6199]).
- 2 ferrocytochrome c + hydrogen peroxide + 2 H+ → 2 ferricytochrome c + 2 H2O in the mitochondrion. ferrocytochrome-c:hydrogen-peroxide oxidoreductase (EC 1.11.1.5), encoded by CYC7 [rt0434] and (CCP1 [rt4793] or rt2443). KEGG R00017.
- formaldehyde + glutathione + NAD → S-formylglutathione + H+ + NADH in the cytoplasm. formaldehyde dehydrogenase (EC 1.1.1.284), encoded by SFA1 [rt5740].
- beta-D-fructose 2,6-bisphosphate + H2O → D-fructose 6-phosphate + phosphate in the cytoplasm. fructose-2,6-bisphosphate 2-phosphatase (EC 3.1.3.46), encoded by FBP26 [rt6827] or rt7376. KEGG R00763.
- D-glucose 6-phosphate ⇌ D-fructose 6-phosphate in the cytoplasm. glucose-6-phosphate isomerase (EC 5.3.1.9), encoded by PGI1 [rt1221]. KEGG R00771.
- D-mannose 6-phosphate ⇌ D-fructose 6-phosphate in the cytoplasm. mannose-6-phosphate isomerase (EC 5.3.1.8), encoded by PMI40 [rt0239]. KEGG R00772.
- glyceraldehyde 3-phosphate + sedoheptulose 7-phosphate ⇌ D-erythrose 4-phosphate + D-fructose 6-phosphate in the cytoplasm. transaldolase (EC 2.2.1.2), encoded by TAL1 [rt1805]. KEGG R08575.
- ATP + beta-D-fructofuranose ⇌ ADP + D-fructose 6-phosphate + H+ in the cytoplasm. hexokinase (beta-D-fructose), encoded by HXK2 [rt3614].
- geranylgeranyl diphosphate + isopentenyl diphosphate → pentaprenyl diphosphate + diphosphate in the cytoplasm. geranylgeranyltranstransferase (EC 2.5.1.81), no gene assigned. KEGG R07475.
- Glycogen + H2O → D-glucose in the vacuole. glucan 1,4-alpha-glucosidase (EC 3.2.1.3), encoded by SGA1 [rt6375].
- UDP-D-glucose → Glycogen + H+ + UDP in the cytoplasm. glycogen (starch) synthase (EC 2.4.1.11), encoded by GSY1 [rt1228] and GLG1 [rt5634].
- Glycogen + H2O → D-glucose in the cytoplasm. glucan 1,4-alpha-glucosidase (EC 2.4.1.25), encoded by GDB1 [rt4271] or (GDB1 [rt4271] and rt3625).
- D-glucose → D-fructose in the cytoplasm. xylose isomerase (EC 5.3.1.5), encoded by rt5360 or rt0738. KEGG R00307. This rxn is valid but is shut down to redirect the flux to PGI. Closed in the default model.
- ATP + D-fructose → ADP + D-fructose 6-phosphate + H+ in the cytoplasm. hexokinase (D-fructose:ATP) (EC 2.7.1.1), encoded by HXK2 [rt3614]. KEGG R00760.
- Glycogen + phosphate → D-glucose 1-phosphate in the cytoplasm. glycogen phosphorylase (EC 2.4.1.1), encoded by GPH1 [rt5888].
- GTP + H2O → 7,8-dihydroneopterin 3'-triphosphate + formate + H+ in the cytoplasm. GTP cyclohydrolase I (EC 3.5.4.16), encoded by FOL2 [rt1964]. KEGG R00424.
- 2 H+ + heme o + 2 NADH + 2 oxygen → 3 H2O + heme a + 2 NAD in the mitochondrion. heme O monooxygenase (EC 1.18.1.6), encoded by YAH1 [rt7217] and ARH1 [rt8407] and COX15 [rt1860].
- H2O + L-histidinol + 2 NAD → 3 H+ + L-histidine + 2 NADH in the cytoplasm. histidinol dehydrogenase (EC 3.5.4.19), encoded by HIS4 [rt3278]. KEGG R01158.
- hydrogen peroxide + TRX1 → 2 H2O + TRX1 disulphide in the peroxisome. hydrogen peroxide reductase (thioredoxin) (EC 1.11.1.15), encoded by (TRX2 [rt6971] and AHP1 [rt4894]) or (TRX1 [rt7651] and AHP1 [rt4894]).
- H2O + diphosphate → H+ + 2 phosphate in the cytoplasm. inorganic diphosphatase (EC 3.6.1.1), encoded by IPP1 [rt7511]. KEGG R00004.
- ATP + 4 H+ + 1D-myo-inositol 1,3,4,5-tetrakisphosphate → ADP + myo-inositol 1,3,4,5,6-pentakisphosphate in the nucleus. inositol-1,3,4,5-triphosphate 6-kinase (EC 2.7.1.151), encoded by ARG82 [rt4892]. KEGG R10953.
- H2O + isoamyl acetate → acetate + H+ + isoamylol in the cytoplasm. isoamyl acetate-hydrolyzing esterase (EC 3.1.-.-), encoded by IAH1 [rt6872].
- H2O + isobutyl acetate → acetate + H+ + isobutanol in the cytoplasm. isobutyl acetate-hydrolyzing esterase (EC 3.1.-.-), encoded by IAH1 [rt6872].
- (S)-2-acetyl-2-hydroxybutanoate + H+ + NADPH → (2R,3R)-2,3-dihydroxy-3-methylpentanoate + NADP(+) in the mitochondrion. ketol-acid reductoisomerase (2-aceto-2-hydroxybutanoate) (EC 1.1.1.86), encoded by ILV5 [rt0808].
- 2-oxoglutarate + erythro-4-hydroxy-L-glutamic acid → 4-hydroxy-2-oxoglutarate + L-glutamate in the cytoplasm. L-erythro-4-hydroxyglutamate:2-oxoglutarate aminotransferase (EC 2.6.1.1), encoded by AAT2 [rt0568] or rt1784.
- 2-oxoglutarate + erythro-4-hydroxy-L-glutamic acid → 4-hydroxy-2-oxoglutarate + L-glutamate in the peroxisome. L-erythro-4-hydroxyglutamate:2-oxoglutarate aminotransferase (EC 2.6.1.1), encoded by AAT2 [rt0568] or rt5562.
- NAD + L-glucitol → H+ + NADH + L-sorbose in the cytoplasm. L-sorbitol dehydrogenase (L-sorbose-producing) (EC 1.1.1.14), encoded by SOR1 [rt4606].
- H2O + H+ + leukotriene A4 ⇌ (5S,6S)-di-HETE in the cytoplasm. leukotriene A4 hydrolase (EC 3.3.2.6), encoded by LAP2 [rt2643].
- H2O + H+ + leukotriene A4 ⇌ (5S,6S)-di-HETE in the nucleus. leukotriene A4 hydrolase (EC 3.3.2.6), encoded by LAP2 [rt2643].
- H2O + H+ + leukotriene A4 ⇌ Delta(6)-trans,Delta(8)-cis-leukotriene B4 in the cytoplasm. leukotriene A4 hydrolase (EC 3.3.2.6), encoded by LAP2 [rt2643].
- H2O + H+ + leukotriene A4 ⇌ Delta(6)-trans,Delta(8)-cis-leukotriene B4 in the nucleus. leukotriene A4 hydrolase (EC 3.3.2.6), encoded by LAP2 [rt2643].
- CTP + (R)-mevalonate → (R)-5-phosphomevalonic acid + CDP + H+ in the cytoplasm. mevalonate kinase (ctp) (EC 2.7.1.36), encoded by ERG12 [rt0390].
- CDP + H2O → CMP + H+ + phosphate in the cytoplasm. nucleoside diphosphatase (EC 3.6.1.5), encoded by YND1 [rt0602]. KEGG R10442.
- GTP + (R)-mevalonate → (R)-5-phosphomevalonic acid + GDP + H+ in the cytoplasm. mevalonate kinase (gtp) (EC 2.7.1.36), encoded by ERG12 [rt0390].
- (R)-mevalonate + UTP → (R)-5-phosphomevalonic acid + H+ + UDP in the cytoplasm. mevalonate kinase (UTP) (EC 2.7.1.36), encoded by ERG12 [rt0390].
- D-glucose 6-phosphate → 1D-myo-inositol 1-phosphate in the cytoplasm. myo-inositol-1-phosphate synthase (EC 5.5.1.4), encoded by INO1 [rt1768].
- ATP + NADH → ADP + H+ + NADPH in the cytoplasm. NADH kinase (EC 2.7.1.23), encoded by YEF1 [rt1814]. KEGG R00105.
- ATP + NADH → ADP + H+ + NADPH in the mitochondrion. NADH kinase (EC 2.7.1.23), encoded by YEF1 [rt1814]. KEGG R00105.
- ADP + H2O → AMP + H+ + phosphate in the cytoplasm. nucleoside diphosphatase (EC 3.6.1.5), encoded by YND1 [rt0602]. KEGG R10442.
- GDP + H2O → GMP + H+ + phosphate in the cytoplasm. nucleoside-diphosphatase (GDP), Golgi (EC 3.6.1.5), encoded by YND1 [rt0602]. KEGG R10442.
- dATP + GMP ⇌ dADP + GDP in the cytoplasm. guanylate kinase (GMP:dATP) (EC 2.7.4.8), encoded by GUK1 [rt3157].
- dADP + H2O + H+ → dIDP + ammonium in the cytoplasm. dADP deamination (EC 3.5.4.-), no gene assigned.
- H2O + UDP → H+ + phosphate + UMP in the cytoplasm. nucleoside diphosphatase (EC 3.6.1.5), encoded by YND1 [rt0602]. KEGG R10442.
- GTP + H2O → GDP + H+ + phosphate in the cytoplasm. nucleoside triphosphatase (EC 3.6.1.5), encoded by YND1 [rt0602] or FUN12 [rt5972] or DNM1 [rt7922]. KEGG R02319.
- H2O + UTP → H+ + phosphate + UDP in the cytoplasm. nucleoside triphosphatase (EC 3.6.1.5), encoded by YND1 [rt0602]. KEGG R02319.
- CTP + H2O → CDP + H+ + phosphate in the cytoplasm. nucleoside triphosphatase (EC 3.6.1.5), encoded by YND1 [rt0602]. KEGG R02319.
- O-acetyl-L-homoserine + methanethiol → acetate + H+ + L-methionine in the cytoplasm. O-acetylhomoserine (thiol)-lyase (EC 2.5.1.49), encoded by MET17 [rt8250]. KEGG R00651.
- 3'-phospho-5'-adenylyl sulfate + TRX1 → H+ + adenosine 3',5'-bismonophosphate + sulphite + TRX1 disulphide in the cytoplasm. phosphoadenylyl-sulfate reductase (thioredoxin) (EC 1.8.4.8), encoded by (TRX2 [rt6971] and MET16 [rt3373]) or (TRX1 [rt7651] and MET16 [rt3373]).
- H2O + adenosine 3',5'-bismonophosphate → AMP + phosphate in the cytoplasm. 3',5'-bisphosphate nucleotidase (EC 3.1.3.7), encoded by MET22 [rt2305]. KEGG R00188.
- 3 H+ + 3 NADPH + sulphite → 3 H2O + hydrogen sulfide + 3 NADP(+) in the cytoplasm. sulfite reductase (NADPH2) (EC 1.8.1.2), encoded by MET10 [rt2006] and MET5 [rt0376] and MET1 [rt2682] and MET8 [rt5201]. rt2682 and rt5201 encode enzyme in siroheme biosynthesis pathway a prosthetic group required for sulfate assimilation and methionine biosynthesis
- 2 H2O + ammonium + 0.5 oxygen + pyridoxal → 2 hydrogen peroxide + pyridoxamine in the cytoplasm. pyridoxal oxidase (EC 1.4.3.5), encoded by PDX3 [rt2312].
- coenzyme A + NAD + pyruvate → acetyl-CoA + carbon dioxide + NADH in the mitochondrion. pyruvate dehydrogenase (EC 1.2.4.1), encoded by PDB1 [rt5580] and PDA1 [rt5262] and LPD1 [rt1672] and PDX1 [rt5354] and LAT1 [rt5758]. KEGG R00209.
- cis-aconitate ⇌ trans-aconitate in the mitochondrion. spontaneous cis-aconitate(3-) to trans-aconitate (EC 5.3.3.7), no gene assigned. KEGG R02244.
- cis-aconitate ⇌ trans-aconitate in the cytoplasm. spontaneous cis-aconitate(3-) to trans-aconitate (EC 5.3.3.7), no gene assigned. KEGG R02244.
- trans-aconitate + S-adenosyl-L-methionine → (2E)-3-(methoxycarbonyl)pent-2-enedioic acid + S-adenosyl-L-homocysteine in the cytoplasm. trans-aconitate 3-methyltransferase (EC 2.1.1.144), encoded by TMT1 [rt6691]. KEGG R05763.
- 2 farnesyl diphosphate + H+ + NADPH → NADP(+) + 2 diphosphate + squalene in the cytoplasm. squalene synthase (EC 2.5.1.21), encoded by ERG9 [rt8223]. KEGG R06223.
- 2-oxoglutarate + oxygen + taurine → aminoacetaldehyde + carbon dioxide + sulphite + succinate in the cytoplasm. taurine dioxygenase (EC 1.14.11.-), encoded by JLP1 [rt1858] or rt0250.
- hydrogen peroxide + TRX1 → 2 H2O + TRX1 disulphide in the nucleus. hydrogen peroxide reductase (thioredoxin) (EC 1.11.1.15), encoded by (TRX2 [rt6971] and DOT5 [rt6669]) or (DOT5 [rt6669] and TRX1 [rt7651]).
- isopentenyl diphosphate + pentaprenyl diphosphate → diphosphate + hexaprenyl diphosphate in the mitochondrion. trans-pentaprenyltranstransferase (EC 2.5.1.-), encoded by COQ1 [rt0532]. KEGG R05613.
- ergosterol + UDP-D-glucose → ergosterol 3-beta-D-glucoside + H+ + UDP in the cytoplasm. UDP-glucose:ergosterol glucosyltransferase (EC 2.4.1.173), encoded by ATG26 [rt5466].
- 5'-phosphoribosyl-5-aminoimidazole + NADH → 4-amino-5-hydroxymethyl-2-methylpyrimidine + glycolaldehyde + NAD + phosphate in the cytoplasm. 4-amino-5-hydroxymethyl-2-methylpyrimidine synthetase, encoded by THI5 [rt2779].